Text mining of the figure suggests these Homo sapiens genes: STAT3, TLR2, IL10, IFNL3, IL6, IL6ST, IL4
Text mining of the figure suggests these Mus musculus genes: Stat3, Tlr2, Il10, Ifnl3, Il6, Il6st, Il4

Caption: TLR2/IFN-λ3 protein-protein interaction was performed by using String software. The interleukin 6 (IL6) and INF-α, connecting TLR2 and IFN-λ3, can turn on the JAK/STAT pathway, the most important pathway in mediating the inflammatory response to HCV via induction of IFN-stimulated genes (ISGs). The final effect of ISGs results in antigen presentation and a differential expression profile of certain immunomodulatory genes targeting different immune cells and resulting in the polarization of Th1 and Th2 cells, in the modulation of regulatory T-cells and pro-inflammatory cytokines and in the differentiation of dendritic cells (DCs) from monocytes (; ; ; ; ).
Paper: Clinical Significance of Polymorphisms in Immune Response Genes in Hepatitis C-Related Hepatocellular Carcinoma. Valli De Re, et al. Front Microbiol. 2019;10:475. PMC6429030, F2
Pathway figure: TLR2/IFN-λ3 protein-protein interaction was performed by using String software
